Organism: Korarchaeum cryptofilum (strain OPF8)

Member: GTP-dependent dephospho-CoA kinase, gene Kcr_1362, UniProt B1L6M9, EC 2.7.1.237
  3'-dephospho-CoA + GTP = GDP + CoA + H(+) [RHEA:61156]
  Function: Catalyzes the GTP-dependent phosphorylation of the 3'-hydroxyl group of dephosphocoenzyme A to form coenzyme A (CoA).
  Evidence for the pathway: by sequence model

Pathway: coenzyme A biosynthesis (cofactor biosynthesis) in Korarchaeum cryptofilum (strain OPF8).
